Redox MitochondrialAntioxidantSystem in Plasmodium falciparum
Subsystem of Plata2010_P_falciparum_iTH366 (BioModels MODEL1007060000), a genome-scale metabolic model of Plasmodium falciparum. It holds 6 reactions and 7 genes.

1. peroxiredoxin, EC 1.11.1.15
   Hydrogen peroxide + Reduced thioredoxin → 2 H2O_H2O + Oxidized thioredoxin  (mitochondria)
   Genes: (PF14_0368) or (PFL0725w)

2. glutathione_peroxidase, EC 1.11.1.9
   2 Reduced glutathione + Hydrogen peroxide ⇌ Oxidized glutathione + 2 H2O_H2O  (mitochondria)
   Genes: PFL0595c

3. glutathione-disulfide_reductase, EC 1.8.1.7
   Oxidized glutathione + H_H + Nicotinamide adenine dinucleotide phosphate reduced ⇌ 2 Reduced glutathione + NADP+  (mitochondria)
   Genes: PF14_0192

4. superoxide_dismutase, EC 1.15.1.1
   2 H_H + 2 Superoxide anion → Hydrogen peroxide + O2_O2  (cytosol)
   Genes: (PF08_0071) or (PFF1130c)

5. superoxide_dismutase, EC 1.15.1.1
   2 H_H + 2 Superoxide anion → Hydrogen peroxide + O2_O2  (mitochondria)
   Genes: (PF08_0071) or (PFF1130c)

6. thioredoxin-disulfide_reductase, EC 1.8.1.9
   H_H + Nicotinamide adenine dinucleotide phosphate reduced + Oxidized thioredoxin → NADP+ + Reduced thioredoxin  (cytosol)
   Genes: PFI1170c

Genes: PF14_0192, PFL0595c, PF14_0368, PFL0725w, PF08_0071, PFF1130c, PFI1170c